Curated chemical-gene interactions, Comparative Toxicogenomics Database
Organism: Rattus norvegicus

The compound results in increased phosphorylation of protein:
- Map2k1, Map2k2, Mapk1, Mapk3 (PMID 28087833)

The compound results in decreased expression of protein:
- Mapk1, Mapk3, Mapk8 (PMID 28087833)

The compound results in decreased activity of protein:
- Mapk1, Mapk3 (PMID 28087833)

The compound results in decreased secretion of protein:
- Adm (PMID 28087833)

The compound results in increased secretion of protein:
- Fgf2 (PMID 28087833)

Interactions in context:
- the compound inhibits the reaction [diphenylarsinic acid results in increased secretion of ADM protein] (PMID 28087833)
- the compound inhibits the reaction [APP protein modified form results in increased expression of GRK2 protein] (PMID 30399361)
- the compound inhibits the reaction [diphenylarsinic acid results in increased secretion of CCL2 protein] (PMID 28087833)
- the compound inhibits the reaction [diphenylarsinic acid results in increased phosphorylation of and results in increased expression of CREB1 protein] (PMID 28087833)
- the compound results in decreased phosphorylation of and results in decreased expression of CREB1 protein (PMID 28087833)
- the compound inhibits the reaction [diphenylarsinic acid results in increased secretion of CXCL1 protein] (PMID 28087833)
- the compound inhibits the reaction [Ethylene Chlorohydrin results in increased expression of CYP2E1 mRNA] (PMID 31585129)
- the compound inhibits the reaction [Ethylene Chlorohydrin results in increased expression of CYP2E1 protein] (PMID 31585129)
- the compound promotes the reaction [diphenylarsinic acid results in increased secretion of FGF2 protein] (PMID 28087833)
- [the compound co-treated with bilobalide] inhibits the reaction [Oxaliplatin promotes the reaction [Morphine results in increased expression of FOS protein]] (PMID 32319158)
- the compound inhibits the reaction [diphenylarsinic acid results in increased expression of and results in increased phosphorylation of FOS protein] (PMID 28087833)
- the compound inhibits the reaction [Oxaliplatin promotes the reaction [Morphine results in increased expression of FOS protein]] (PMID 32319158)
- the compound inhibits the reaction [diphenylarsinic acid results in increased expression of HSPA1A protein] (PMID 28087833)
- the compound promotes the reaction [diphenylarsinic acid results in increased secretion of IL6 protein] (PMID 28087833)
- the compound inhibits the reaction [diphenylarsinic acid results in increased expression of and results in increased phosphorylation of JUN protein] (PMID 28087833)
- the compound inhibits the reaction [diphenylarsinic acid results in increased phosphorylation of MAPK1 protein] (PMID 28087833)
- the compound inhibits the reaction [diphenylarsinic acid results in increased phosphorylation of MAPK3 protein] (PMID 28087833)
- the compound inhibits the reaction [diphenylarsinic acid results in increased phosphorylation of MAPK8 protein] (PMID 28087833)
- the compound inhibits the reaction [diphenylarsinic acid results in increased expression of NFE2L2 protein] (PMID 28087833)
- the compound inhibits the reaction [Ethylene Chlorohydrin results in increased expression of and results in increased phosphorylation of SP1 protein] (PMID 31585129)
- the compound inhibits the reaction [Ethylene Chlorohydrin results in increased expression of SP1 mRNA] (PMID 31585129)

Effects on cell and tissue processes:
- the compound inhibits the reaction [diphenylarsinic acid results in increased p38MAPK cascade], in Astrocytes (PMID 28087833)

Compound: SCH772984 (MeSH C587178)
